# Lsp1, lymphocyte-specific protein 1 (Rattus norvegicus)

Lipid-related gene in the LIPID MAPS Proteome Database (LMP013451). Gene ID 361680. UniProt Q4QQV6.

Alternate names: lymphocyte-specific protein 1; lymphocyte specific 1; 1 BAC CH230-300K22 (Children's Hospital Oakland Research Institute) complete;
Map Location: 1q41
KEGG pathways: Tuberculosis
GO function: signal transducer activity (IEA)
GO process: chemotaxis (IEA); defense response (IEA)
GO component: extracellular vesicular exosome (IEA); membrane (IEA)
Domains: Caldesmon_LSP; Lymphspecific